EC 2.4.1.18: 1,4-alpha-glucan branching enzyme

Reaction catalysed:
- Transfers a segment of a (1->4)-alpha-D-glucan chain to a primary hydroxy group in a similar glucan chain
Other names: amylo-(1,4->1,6)-transglycosylase; amylo-(1,4 to 1,6)transglucosidase; branching enzyme; glycogen branching enzyme
Comments:
- Converts amylose into amylopectin.
- The description (official name) requires a qualification depending on the product, glycogen or amylopectin, e.g. glycogen branching enzyme, amylopectin branching enzyme.
- The latter has frequently been termed Q-enzyme.
Class: Transferases (EC 2.-.-.-) > Glycosyltransferases (EC 2.4.-.-) > Hexosyltransferases (EC 2.4.1.-)
Pathways recorded on its proteins:
- Glycan biosynthesis; glycogen biosynthesis (287)
- Glycan biosynthesis; starch biosynthesis (8)
- Capsule biogenesis; capsule polysaccharide biosynthesis (2)

Swiss-Prot proteins (298 in 281 organisms):
- Actinobacillus pleuropneumoniae serotype 3 (strain JL03): glgB (B0BT96)
- Actinobacillus pleuropneumoniae serotype 5b (strain L20): glgB (A3MZ64)
- Actinobacillus pleuropneumoniae serotype 7 (strain AP76): glgB (B3H0J1)
- Actinobacillus succinogenes (strain ATCC 55618 / DSM 22257 / CCUG 43843 / 130Z): glgB (A6VP15)
- Agrobacterium fabrum (strain C58 / ATCC 33970) (Agrobacterium tumefaciens (strain C58)): glgB (Q8U8L4)
- Agrobacterium tumefaciens: glgB (P52979)
- Albidiferax ferrireducens (strain ATCC BAA-621 / DSM 15236 / T118) (Rhodoferax ferrireducens): glgB (Q21WG7)
- Aliivibrio fischeri (strain ATCC 700601 / ES114) (Vibrio fischeri): glgB (Q5DZB8)
- Alkalilimnicola ehrlichii (strain ATCC BAA-1101 / DSM 17681 / MLHE-1): glgB (Q0AA26)
- Aquifex aeolicus (strain VF5): glgB (O66936)
- Arabidopsis thaliana (Mouse-ear cress): SBE2.1 (O23647), SBE2.2 (Q9LZS3), SBE3 (D2WL32)
- Aromatoleum aromaticum (strain DSM 19018 / LMG 30748 / EbN1) (Azoarcus sp. (strain EbN1)): glgB (Q5NXV7)
- Aspergillus nidulans (strain FGSC A4 / ATCC 38163 / CBS 112.46 / NRRL 194 / M139) (Emericella nidulans): be1 (Q9Y8H3)
- Aspergillus oryzae (strain ATCC 42149 / RIB 40) (Yellow koji mold): gbeA (Q96VA4)
- Bacillus anthracis: glgB (Q81K82)
- Bacillus anthracis (strain A0248): glgB (C3PCL8)
- Bacillus anthracis (strain CDC 684 / NRRL 3495): glgB (C3LC26)
- Bacillus caldolyticus: glgB (P30537)
- Bacillus cereus (strain 03BB102): glgB (C1EX54)
- Bacillus cereus (strain AH187): glgB (B7HTX9)
- Bacillus cereus (strain AH820): glgB (B7JDF1)
- Bacillus cereus (strain ATCC 10987 / NRS 248): glgB (Q72YJ3)
- Bacillus cereus (strain ATCC 14579 / DSM 31 / CCUG 7414 / JCM 2152 / NBRC 15305 / NCIMB 9373 / NCTC 2599 / NRRL B-3711): glgB (Q816G6)
- Bacillus cereus (strain B4264): glgB (B7HBC7)
- Bacillus cereus (strain G9842): glgB (B7IM37)
- Bacillus cereus (strain Q1): glgB (B9J2G8)
- Bacillus cereus (strain ZK / E33L): glgB (Q632H1)
- Bacillus cytotoxicus (strain DSM 22905 / CIP 110041 / 391-98 / NVH 391-98): glgB (A7GUA1)
- Bacillus licheniformis (strain ATCC 14580 / DSM 13 / JCM 2505 / CCUG 7422 / NBRC 12200 / NCIMB 9375 / NCTC 10341 / NRRL NRS-1264 / Gibson 46): glgB (Q65FS4)
- Bacillus mycoides (strain KBAB4) (Bacillus weihenstephanensis): glgB (A9VMV8)
- Bacillus subtilis (strain 168): glgB (P39118)
- Bacillus thuringiensis subsp. konkukian (strain 97-27): glgB (Q6HC15)
- Bergeriella denitrificans (Neisseria denitrificans): glgB (Q9RQI5)
- Bifidobacterium longum (strain NCC 2705): glgB (Q8G5L0)
- Bordetella bronchiseptica (strain ATCC BAA-588 / NCTC 13252 / RB50) (Alcaligenes bronchisepticus): glgB (Q7WII7)
- Bordetella parapertussis (strain 12822 / ATCC BAA-587 / NCTC 13253): glgB (Q7W6L4)
- Bordetella pertussis (strain Tohama I / ATCC BAA-589 / NCTC 13251): glgB (Q7VYK0)
- Bradyrhizobium diazoefficiens (strain JCM 10833 / BCRC 13528 / IAM 13628 / NBRC 14792 / USDA 110): glgB (Q89FD3)
- Bradyrhizobium sp. (strain BTAi1 / ATCC BAA-1182): glgB (A5EPZ7)
- Bradyrhizobium sp. (strain ORS 278): glgB (A4Z005)
- Burkholderia ambifaria (strain ATCC BAA-244 / DSM 16087 / CCUG 44356 / LMG 19182 / AMMD) (Burkholderia cepacia (strain AMMD)): glgB (Q0B3Y4)
- Burkholderia cenocepacia (strain HI2424): glgB (A0KDG4)
- Burkholderia lata (strain ATCC 17760 / DSM 23089 / LMG 22485 / NCIMB 9086 / R18194 / 383): glgB (Q39N89)
- Burkholderia orbicola (strain AU 1054): glgB (Q1BVW7)
- Burkholderia pseudomallei (strain 1106a): glgB (A3NU16)
- Burkholderia pseudomallei (strain 1710b): glgB (Q3JTG5)
- Burkholderia pseudomallei (strain 668): glgB (A3N8B3)
- Burkholderia pseudomallei (strain K96243): glgB (Q63T91)
- Burkholderia thailandensis (strain ATCC 700388 / DSM 13276 / CCUG 48851 / CIP 106301 / E264): glgB (Q2T6R3)
- Burkholderia vietnamiensis (strain G4 / LMG 22486) (Burkholderia cepacia (strain R1808)): glgB (A4JR39)
- Butyrivibrio fibrisolvens: glgB (P30539)
- Candida glabrata (strain ATCC 2001 / BCRC 20586 / JCM 3761 / NBRC 0622 / NRRL Y-65 / CBS 138) (Yeast) (Nakaseomyces glabratus): GLC3 (Q6FJV0)
- Cellvibrio japonicus (strain Ueda107) (Pseudomonas fluorescens subsp. cellulosa): glgB (B3PGN4)
- Cereibacter sphaeroides (strain ATCC 17023 / DSM 158 / JCM 6121 / CCUG 31486 / LMG 2827 / NBRC 12203 / NCIMB 8253 / ATH 2.4.1.) (Rhodobacter sphaeroides): glgB (Q3J3M6)
- Cereibacter sphaeroides (strain ATCC 17029 / ATH 2.4.9) (Rhodobacter sphaeroides): glgB (A3PIQ5)
- Chelativorans sp. (strain BNC1): glgB (Q11EX1)
- Chlamydia abortus (strain DSM 27085 / S26/3) (Chlamydophila abortus): glgB (Q5L6K4)
- Chlamydia caviae (strain ATCC VR-813 / DSM 19441 / 03DC25 / GPIC) (Chlamydophila caviae): glgB (Q823Y5)
- Chlamydia felis (strain Fe/C-56) (Chlamydophila felis): glgB (Q253M6)
- Chlamydia muridarum (strain MoPn / Nigg): glgB (Q9PL51)
- Chlamydia pneumoniae (Chlamydophila pneumoniae): glgB (Q9Z876)
- Chlamydia trachomatis serovar A (strain ATCC VR-571B / DSM 19440 / HAR-13): glgB (Q3KKH0)
- Chlamydia trachomatis serovar D (strain ATCC VR-885 / DSM 19411 / UW-3/Cx): glgB (O84874)
- Chlamydia trachomatis serovar L2 (strain ATCC VR-902B / DSM 19102 / 434/Bu): glgB (B0B998)
- Chlamydia trachomatis serovar L2b (strain UCH-1/proctitis): glgB (B0BAX7)
- Citrobacter koseri (strain ATCC BAA-895 / CDC 4225-83 / SGSC4696): glgB (A8AQY3)
- Clostridium perfringens (strain 13 / Type A): glgB1 (Q8XPA2), glgB2 (Q8XK15)
- Clostridium perfringens (strain ATCC 13124 / DSM 756 / JCM 1290 / NCIMB 6125 / NCTC 8237 / Type A): glgB (Q0TQ16)
- Clostridium perfringens (strain SM101 / Type A): glgB1 (Q0SWZ1), glgB2 (Q0SSN2)
- Corynebacterium diphtheriae (strain ATCC 700971 / NCTC 13129 / Biotype gravis): glgB (Q6NHR6)
- Corynebacterium efficiens (strain DSM 44549 / YS-314 / AJ 12310 / JCM 11189 / NBRC 100395): glgB (Q8FQ12)
- Corynebacterium glutamicum (strain ATCC 13032 / DSM 20300 / JCM 1318 / BCRC 11384 / CCUG 27702 / LMG 3730 / NBRC 12168 / NCIMB 10025 / NRRL B-2784 / 534): glgB (Q8NR40)
- Corynebacterium jeikeium (strain K411): glgB (Q4JUK5)
- Cryptococcus deneoformans (strain B-3501A) (Cryptococcus neoformans var. neoformans serotype D): GLC3 (P0CN83)
- Cryptococcus deneoformans (strain JEC21 / ATCC MYA-565) (Cryptococcus neoformans var. neoformans serotype D): GLC3 (P0CN82)
- Cryptococcus neoformans (strain H99 / ATCC 208821 / CBS 10515 / FGSC 9487) (Cryptococcus neoformans var. grubii serotype A): GLC3 (J9VGQ7)
- Cupriavidus necator (strain ATCC 17699 / DSM 428 / KCTC 22496 / NCIMB 10442 / H16 / Stanier 337) (Ralstonia eutropha): glgB (Q0K0X8)
- Cupriavidus pinatubonensis (strain JMP 134 / LMG 1197) (Cupriavidus necator (strain JMP 134)): glgB (Q46TF2)
- Cutibacterium acnes (strain DSM 16379 / KPA171202) (Propionibacterium acnes): glgB (Q6A8Q7)
- Debaryomyces hansenii (strain ATCC 36239 / CBS 767 / BCRC 21394 / JCM 1990 / NBRC 0083 / IGC 2968) (Yeast) (Torulaspora hansenii): GLC3 (Q6BXN1)
- Dechloromonas aromatica (strain RCB): glgB (Q47II8)
- Deinococcus geothermalis (strain DSM 11300 / CIP 105573 / AG-3a): glgB (Q1IZQ3)
- Deinococcus radiodurans (strain ATCC 13939 / DSM 20539 / JCM 16871 / CCUG 27074 / LMG 4051 / NBRC 15346 / NCIMB 9279 / VKM B-1422 / R1): glgB (Q9RTB7)
- Desulfitobacterium hafniense (strain Y51): glgB (Q24VW3)
- Dickeya chrysanthemi (Pectobacterium chrysanthemi) (Erwinia chrysanthemi): glgB (Q8GQC5)
- Dictyostelium discoideum (Social amoeba): glgB (Q555Q9)
- Enterobacter sp. (strain 638): glgB (A4WFL5)
- Equus caballus (Horse): GBE1 (Q6EAS5)
- Eremothecium gossypii (strain ATCC 10895 / CBS 109.51 / FGSC 9923 / NRRL Y-1056) (Yeast) (Ashbya gossypii): GLC3 (Q757Q6)
- Escherichia coli (strain ATCC 8739 / DSM 1576 / NBRC 3972 / NCIMB 8545 / WDCM 00012 / Crooks): glgB (B1IP32)
- Escherichia coli (strain K12): glgB (P07762)
- Escherichia coli (strain UTI89 / UPEC): glgB (Q1R5J4)
- Escherichia coli O139:H28 (strain E24377A / ETEC): glgB (A7ZSW5)
- Escherichia coli O157:H7: glgB (Q8X6X6)
- Escherichia coli O1:K1 / APEC: glgB (A1AGW5)
- Escherichia coli O6:H1 (strain CFT073 / ATCC 700928 / UPEC): glgB (Q8FCR7)
- Escherichia coli O6:K15:H31 (strain 536 / UPEC): glgB (Q0TC27)
- Escherichia coli O9:H4 (strain HS): glgB (A8A5P2)
- Felis catus (Cat) (Felis silvestris catus): GBE1 (Q6T308)
- Francisella philomiragia subsp. philomiragia (strain ATCC 25017 / CCUG 19701 / FSC 153 / O#319-036): glgB (B0TZI5)
- Francisella tularensis subsp. holarctica (strain FTNF002-00 / FTA): glgB (A7NAI2)
- Francisella tularensis subsp. holarctica (strain LVS): glgB (Q2A4U7)
- Francisella tularensis subsp. holarctica (strain OSU18): glgB (Q0BN67)
- Francisella tularensis subsp. mediasiatica (strain FSC147): glgB (B2SFM7)
- Francisella tularensis subsp. novicida (strain ATCC 15482 / CCUG 33449 / U112): glgB (A0Q593)
- Francisella tularensis subsp. tularensis (strain FSC 198): glgB (Q14J36)
- Francisella tularensis subsp. tularensis (strain SCHU S4 / Schu 4): glgB (Q5NHN4)
- Francisella tularensis subsp. tularensis (strain WY96-3418): glgB (A4IZK2)
- Frankia casuarinae (strain DSM 45818 / CECT 9043 / HFP020203 / CcI3): glgB (Q2J6Q9)
- Fusobacterium nucleatum subsp. nucleatum (strain ATCC 25586 / DSM 15643 / BCRC 10681 / CIP 101130 / JCM 8532 / KCTC 2640 / LMG 13131 / VPI 4355): glgB (Q8RF62)
- Geobacillus stearothermophilus (Bacillus stearothermophilus): glgB (P30538)
- Gloeobacter violaceus (strain ATCC 29082 / PCC 7421): glgB (Q7NL20)
- Granulibacter bethesdensis (strain ATCC BAA-1260 / CGDNIH1): glgB (Q0BU54)
- Haemophilus influenzae (strain 86-028NP): glgB (Q4QK67)
- Haemophilus influenzae (strain ATCC 51907 / DSM 11121 / KW20 / Rd): glgB (P45177)
- Haemophilus influenzae (strain PittGG): glgB (A5UEJ2)
- Halothermothrix orenii (strain H 168 / OCM 544 / DSM 9562): glgB (B8CVY1)
- Histophilus somni (strain 129Pt) (Haemophilus somnus): glgB (Q0I3H7)
- Histophilus somni (strain 2336) (Haemophilus somnus): glgB (B0UU89)
- Homo sapiens (Human): GBE1 (Q04446)
- Hydrogenovibrio crunogenus (strain DSM 25203 / XCL-2) (Thiomicrospira crunogena): glgB (Q31IB6)
- Jannaschia sp. (strain CCS1): glgB (Q28MN2)
- Kitasatospora aureofaciens (Streptomyces aureofaciens): glgB (P52980)
- Klebsiella pneumoniae subsp. pneumoniae (strain ATCC 700721 / MGH 78578): glgB (A6TF51)
- Kluyveromyces lactis (strain ATCC 8585 / CBS 2359 / DSM 70799 / NBRC 1267 / NRRL Y-1140 / WM37) (Yeast) (Candida sphaerica): GLC3 (Q6CX53)
- Lactiplantibacillus plantarum (strain ATCC BAA-793 / NCIMB 8826 / WCFS1) (Lactobacillus plantarum): glgB (Q890J1)
- Lactobacillus acidophilus (strain ATCC 700396 / NCK56 / N2 / NCFM): glgB (Q5FL68)
- Leifsonia xyli subsp. xyli (strain CTCB07): glgB (Q6AEU4)
- Ligilactobacillus salivarius (strain UCC118) (Lactobacillus salivarius): glgB (Q1WSM8)
- Mannheimia succiniciproducens (strain KCTC 0769BP / MBEL55E): glgB (Q65TI0)
- Marinobacter nauticus (strain ATCC 700491 / DSM 11845 / VT8) (Marinobacter aquaeolei): glgB (A1U0K1)
- Mesorhizobium japonicum (strain LMG 29417 / CECT 9101 / MAFF 303099) (Mesorhizobium loti (strain MAFF 303099)): glgB (Q985P4)
- Methylobacillus flagellatus (strain ATCC 51484 / DSM 6875 / VKM B-1610 / KT): glgB (Q1H1K2)
- Methylococcus capsulatus (strain ATCC 33009 / NCIMB 11132 / Bath): glgB (Q608L5)
- Mus musculus (Mouse): Gbe1 (Q9D6Y9)
- Mycobacterium bovis (strain ATCC BAA-935 / AF2122/97): glgB (P59816)
- Mycobacterium bovis (strain BCG / Pasteur 1173P2): glgB (A1KIB6)
- Mycobacterium sp. (strain JLS): glgB (A3Q396)
- Mycobacterium sp. (strain KMS): glgB (A1UJW9)
- Mycobacterium sp. (strain MCS): glgB (Q1B568)
- Mycobacterium tuberculosis (strain ATCC 25177 / H37Ra): glgB (A5U226)
- Mycobacterium tuberculosis (strain ATCC 25618 / H37Rv): Rv3031 (P9WQ27), glgB (P9WN45)
- Mycobacterium tuberculosis (strain CDC 1551 / Oshkosh): MT3115 (P9WQ26), glgB (P9WN44)
- Mycobacterium ulcerans (strain Agy99): glgB (A0PUI6)
- Mycolicibacterium paratuberculosis (strain ATCC BAA-968 / K-10) (Mycobacterium paratuberculosis): glgB (Q73X75)
- Mycolicibacterium smegmatis (strain ATCC 700084 / mc(2)155) (Mycobacterium smegmatis): glgB (A0R1Y4)
- Myxococcus xanthus (strain DK1622): glgB (Q1D654)
- Nitratidesulfovibrio vulgaris (strain ATCC 29579 / DSM 644 / CCUG 34227 / NCIMB 8303 / VKM B-1760 / Hildenborough) (Desulfovibrio vulgaris): glgB (Q729V5)
- Nitratidesulfovibrio vulgaris (strain DP4) (Desulfovibrio vulgaris): glgB (A1VC54)
- Nitrobacter hamburgensis (strain DSM 10229 / NCIMB 13809 / X14): glgB (Q1QNB1)
- Nitrobacter winogradskyi (strain ATCC 25391 / DSM 10237 / CIP 104748 / NCIMB 11846 / Nb-255): glgB (Q3STC2)
- Nitrosococcus oceani (strain ATCC 19707 / BCRC 17464 / JCM 30415 / NCIMB 11848 / C-107): glgB (Q3JCN0)
- Nitrosomonas europaea (strain ATCC 19718 / CIP 103999 / KCTC 2705 / NBRC 14298): glgB (Q81ZU6)
- Nitrosomonas eutropha (strain DSM 101675 / C91 / Nm57): glgB (Q0AGJ0)
- Nitrosospira multiformis (strain ATCC 25196 / NCIMB 11849 / C 71): glgB (Q2YB47)
- Nocardia farcinica (strain IFM 10152): glgB (Q5Z0W8)
- Nostoc sp. (strain PCC 7120 / SAG 25.82 / UTEX 2576): glgB (Q8YYX9)
- Novosphingobium aromaticivorans (strain ATCC 700278 / DSM 12444 / CCUG 56034 / CIP 105152 / NBRC 16084 / F199): glgB (Q2G7S5)
- Oceanobacillus iheyensis (strain DSM 14371 / CIP 107618 / JCM 11309 / KCTC 3954 / HTE831): glgB (Q8CZE8)
- Oleidesulfovibrio alaskensis (strain ATCC BAA-1058 / DSM 17464 / G20) (Desulfovibrio alaskensis): glgB (Q30Z14)
- Oryza sativa subsp. japonica (Rice): SBE1 (Q01401)
- Paraburkholderia xenovorans (strain LB400): glgB (Q13S07)
- Paramagnetospirillum magneticum (strain ATCC 700264 / AMB-1) (Magnetospirillum magneticum): glgB (Q2W2Q6)
- Parasynechococcus marenigrum (strain WH8102): glgB (Q7U646)
- Pasteurella multocida (strain Pm70): glgB (Q9CN94)
- Pectobacterium atrosepticum (strain SCRI 1043 / ATCC BAA-672) (Erwinia carotovora subsp. atroseptica): glgB (Q6CZK0)
- Photobacterium profundum (strain SS9): glgB (Q6LHN1)
- Picrophilus torridus (strain ATCC 700027 / DSM 9790 / JCM 10055 / NBRC 100828 / KAW 2/3): glgB (Q6L2Z9)
- Pisum sativum (Garden pea) (Lathyrus oleraceus): SBEI (Q41058), SBEII (Q41059)
- Prochlorococcus marinus (strain AS9601): glgB (A2BQ65)
- Prochlorococcus marinus (strain MIT 9211): glgB (A9BAY7)
- Prochlorococcus marinus (strain MIT 9215): glgB (A8G3V0)
- Prochlorococcus marinus (strain MIT 9301): glgB (A3PBV8)
- Prochlorococcus marinus (strain MIT 9303): glgB (A2CAR9)
- Prochlorococcus marinus (strain MIT 9312): glgB (Q31BV0)
- Prochlorococcus marinus (strain MIT 9313): glgB (Q7V8B5)
- Prochlorococcus marinus (strain MIT 9515): glgB (A2BVP7)
- Prochlorococcus marinus (strain NATL1A): glgB (A2C142)
- Prochlorococcus marinus (strain NATL2A): glgB (Q46LW6)
- Prochlorococcus marinus (strain SARG / CCMP1375 / SS120): glgB (Q7VBL4)
- Prochlorococcus marinus subsp. pastoris (strain CCMP1986 / NIES-2087 / MED4): glgB (Q7V299)
- Protochlamydia amoebophila (strain UWE25): glgB (Q6MAB4)
- Pseudoalteromonas atlantica (strain T6c / ATCC BAA-1087): glgB (Q15VD0)
- Pseudomonas aeruginosa (strain ATCC 15692 / DSM 22644 / CIP 104116 / JCM 14847 / LMG 12228 / 1C / PRS 101 / PAO1): glgB (Q9I1W2)
- Pseudomonas fluorescens (strain ATCC BAA-477 / NRRL B-23932 / Pf-5): glgB (Q4KCQ3)
- Pseudomonas fluorescens (strain Pf0-1): glgB (Q3KD78)
- Pseudomonas paraeruginosa (strain DSM 24068 / PA7) (Pseudomonas aeruginosa (strain PA7)): glgB (A6V628)
- Pseudomonas putida (strain ATCC 47054 / DSM 6125 / CFBP 8728 / NCIMB 11950 / KT2440): glgB (Q88FN1)
- Pseudomonas savastanoi pv. phaseolicola (strain 1448A / Race 6) (Pseudomonas syringae pv. phaseolicola (strain 1448A / Race 6)): glgB (Q48IE2)
- Pseudomonas syringae pv. syringae (strain B728a): glgB (Q4ZTJ2)
- Pseudomonas syringae pv. tomato (strain ATCC BAA-871 / DC3000): glgB (Q881X0)
- Ralstonia nicotianae (strain ATCC BAA-1114 / GMI1000) (Ralstonia solanacearum): glgB (Q8XT76)
- Rhizobium etli (strain ATCC 51251 / DSM 11541 / JCM 21823 / NBRC 15573 / CFN 42): glgB1 (Q2K487), glgB2 (Q2JZ21)
- Rhizobium johnstonii (strain DSM 114642 / LMG 32736 / 3841) (Rhizobium leguminosarum bv. viciae): glgB1 (Q1MBS9), glgB2 (Q1M3A7)
- Rhizobium meliloti (strain 1021) (Ensifer meliloti) (Sinorhizobium meliloti): glgB (Q92M14)
- Rhizophagus irregularis (strain DAOM 181602 / DAOM 197198 / MUCL 43194) (Arbuscular mycorrhizal fungus) (Glomus intraradices): GLC3 (Q8NKE1)
- Rhodococcus jostii (strain RHA1): glgB (Q0SGR9)
- Rhodopirellula baltica (strain DSM 10527 / NCIMB 13988 / SH1): glgB (Q7UVH1)
- Rhodopseudomonas palustris (strain ATCC BAA-98 / CGA009): glgB (Q6N3P9)
- Rhodopseudomonas palustris (strain BisA53): glgB (Q07K87)
- Rhodopseudomonas palustris (strain BisB18): glgB (Q210H1)
- Rhodopseudomonas palustris (strain BisB5): glgB (Q133N2)
- Rhodopseudomonas palustris (strain HaA2): glgB (Q2IYX0)
- Rhodospirillum rubrum (strain ATCC 11170 / ATH 1.1.1 / DSM 467 / LMG 4362 / NCIMB 8255 / S1): glgB (Q2RR72)
- Rhodothermus marinus (Rhodothermus obamensis): glgB (Q93HU3)
- Roseobacter denitrificans (strain ATCC 33942 / OCh 114) (Erythrobacter sp. (strain OCh 114)) (Roseobacter denitrificans): glgB (Q165E2)
- Rubrobacter xylanophilus (strain DSM 9941 / JCM 11954 / NBRC 16129 / PRD-1): glgB (Q1AZ86)
- Saccharomyces cerevisiae (strain ATCC 204508 / S288c) (Baker's yeast): GLC3 (P32775)
- Saccharophagus degradans (strain 2-40 / ATCC 43961 / DSM 17024): glgB (Q21M30)
- Salinibacter ruber (strain DSM 13855 / M31): glgB (Q2S4A0)
- Salmonella arizonae (strain ATCC BAA-731 / CDC346-86 / RSK2980): glgB (A9MMA0)
- Salmonella choleraesuis (strain SC-B67): glgB (Q57IT8)
- Salmonella paratyphi A (strain ATCC 9150 / SARB42): glgB (Q5PM06)
- Salmonella paratyphi B (strain ATCC BAA-1250 / SPB7): glgB (A9MTV4)
- Salmonella typhi: glgB (Q8Z235)
- Salmonella typhimurium (strain LT2 / SGSC1412 / ATCC 700720): glgB (Q8ZLG5)
- Serratia proteamaculans (strain 568): glgB (A8GKV0)
- Shewanella baltica (strain OS155 / ATCC BAA-1091): glgB (A3D286)
- Shewanella baltica (strain OS185): glgB (A6WKY2)
- Shewanella baltica (strain OS195): glgB (A9KTJ1)
- Shewanella baltica (strain OS223): glgB (B8EAX1)
- Shewanella frigidimarina (strain NCIMB 400): glgB (Q081Q4)
- Shewanella oneidensis (strain ATCC 700550 / JCM 31522 / CIP 106686 / LMG 19005 / NCIMB 14063 / MR-1): glgB (Q8EGU7)
- Shewanella putrefaciens (strain CN-32 / ATCC BAA-453): glgB (A4Y4U3)
- Shewanella sp. (strain MR-4): glgB (Q0HGI8)
- Shewanella sp. (strain MR-7): glgB (Q0HST5)
- Shewanella sp. (strain W3-18-1): glgB (A1RLX8)
- Shigella boydii serotype 4 (strain Sb227): glgB (Q31VJ1)
- Shigella dysenteriae serotype 1 (strain Sd197): glgB (Q32AV3)
- Shigella flexneri: glgB (Q83PV3)
- Shigella flexneri serotype 5b (strain 8401): glgB (Q0SZN2)
- Shigella sonnei (strain Ss046): glgB (Q3YW93)
- Solanum tuberosum (Potato): SBE1 (P30924)
- Streptococcus agalactiae serotype III (strain NEM316): glgB (Q8E5V8)
- Streptococcus agalactiae serotype Ia (strain ATCC 27591 / A909 / CDC SS700): glgB (Q3K1K5)
- Streptococcus agalactiae serotype V (strain ATCC BAA-611 / 2603 V/R): glgB (Q8E081)
- Streptococcus gordonii (strain Challis / ATCC 35105 / BCRC 15272 / CH1 / DL1 / V288): glgB (A8AYH3)
- Streptococcus mutans serotype c (strain ATCC 700610 / UA159): glgB (Q8DT52)
- Streptococcus pneumoniae (strain ATCC BAA-255 / R6): glgB (Q8DPS6)
- Streptococcus pneumoniae serotype 2 (strain D39 / NCTC 7466): glgB (Q04KG8)
- Streptococcus pneumoniae serotype 4 (strain ATCC BAA-334 / TIGR4): glgB (Q97QS8)
- Streptococcus sanguinis (strain SK36): glgB (A3CM01)
- Streptomyces avermitilis (strain ATCC 31267 / DSM 46492 / JCM 5070 / NBRC 14893 / NCIMB 12804 / NRRL 8165 / MA-4680): glgB1 (Q82JF0), glgB2 (Q825Q8)
- Streptomyces coelicolor (strain ATCC BAA-471 / A3(2) / M145): glgB1 (Q59833), glgB2 (Q59832)
- Synechococcus elongatus (strain ATCC 33912 / PCC 7942 / FACHB-805) (Anacystis nidulans R2): glgB (P16954)
- Synechococcus sp. (strain ATCC 27144 / PCC 6301 / SAUG 1402/1) (Anacystis nidulans): glgB (Q5N4W5)
- Synechococcus sp. (strain CC9311): glgB (Q0I8Y2)
- Synechococcus sp. (strain CC9605): glgB (Q3AKV6)
- Synechococcus sp. (strain CC9902): glgB (Q3AYE2)
- Synechococcus sp. (strain JA-2-3B'a(2-13)) (Cyanobacteria bacterium Yellowstone B-Prime): glgB (Q2JK68)
- Synechococcus sp. (strain JA-3-3Ab) (Cyanobacteria bacterium Yellowstone A-Prime): glgB (Q2JT08)
- Synechococcus sp. (strain RCC307): glgB (A5GSG4)
- Synechococcus sp. (strain WH7803): glgB (A5GJR7)
- Synechocystis sp. (strain ATCC 27184 / PCC 6803 / Kazusa): glgB (P52981)
- Thermobifida fusca (strain YX): glgB (Q47SE7)
- Thermococcus kodakarensis (strain ATCC BAA-918 / JCM 12380 / KOD1) (Pyrococcus kodakaraensis (strain KOD1)): TK1436 (Q5JDJ7)
- Thermosynechococcus vestitus (strain NIES-2133 / IAM M-273 / BP-1): glgB (Q8DLB8)
- Thermus thermophilus (strain ATCC 27634 / DSM 579 / HB8): TTHA1902 (Q5SH28)
- Thiobacillus denitrificans (strain ATCC 25259 / T1): glgB (Q3SH78)
- Trichodesmium erythraeum (strain IMS101): glgB (Q114I1)
- Trichomonas vaginalis (strain ATCC PRA-98 / G3): TVAG_276310 (A2ECR2)
- Trichormus variabilis (strain ATCC 29413 / PCC 7937) (Anabaena variabilis): glgB (Q3M473)
- Vibrio cholerae serotype O1 (strain ATCC 39315 / El Tor Inaba N16961): glgB (Q9KNE8)
- Vibrio parahaemolyticus serotype O3:K6 (strain RIMD 2210633): glgB (Q87FR0)
- Vibrio vulnificus (strain CMCP6): glgB (Q8D4P0)
- Vibrio vulnificus (strain YJ016): glgB (Q7MG90)
- Xanthomonas campestris pv. campestris (strain 8004): glgB1 (Q4V0E2), glgB2 (Q4UZL7)
- Xanthomonas campestris pv. campestris (strain ATCC 33913 / DSM 3586 / NCPPB 528 / LMG 568 / P 25): glgB1 (Q8PE48), glgB2 (Q8PDD1)
- Xanthomonas citri pv. citri (strain 306): glgB1 (Q8PR13), glgB2 (Q8PQA2)
- Xanthomonas euvesicatoria pv. vesicatoria (strain 85-10) (Xanthomonas campestris pv. vesicatoria): glgB1 (Q3BZE1), glgB2 (Q3BYI0)
- Xanthomonas oryzae pv. oryzae (strain KACC10331 / KXO85): glgB1 (Q5H6H2), glgB2 (Q5H6Q3)
- Xanthomonas oryzae pv. oryzae (strain MAFF 311018): glgB1 (Q2P9F7), glgB2 (Q2P949)
- Yarrowia lipolytica (strain CLIB 122 / E 150) (Yeast) (Candida lipolytica): GLC3 (Q6CCT1)
- Yersinia enterocolitica serotype O:8 / biotype 1B (strain NCTC 13174 / 8081): glgB (A1JSJ0)
- Yersinia pestis: glgB (Q8ZA75)
- Yersinia pestis (strain Pestoides F): glgB (A4TQV2)
- Yersinia pestis bv. Antiqua (strain Antiqua): glgB (Q1C1D9)
- Yersinia pestis bv. Antiqua (strain Nepal516): glgB (Q1CDL3)
- Yersinia pseudotuberculosis serotype I (strain IP32953): glgB (Q664I2)
- Yersinia pseudotuberculosis serotype O:1b (strain IP 31758): glgB (A7FNX5)
- Zea mays (Maize): SBE1 (Q08047)
